Organism: Homo sapiens

Ligands in cell-cell communication lists:
ITGAV (Integrin alpha-V): listed by Cellinker (via LIANA), HPMR (via LIANA); most lists have ligand and receptor the other way round
ITGB5 (Integrin beta-5): listed by Cellinker (via LIANA), HPMR (via LIANA); most lists have ligand and receptor the other way round
ITGA6 (Integrin alpha-6): listed by Cellinker (via LIANA); most lists have ligand and receptor the other way round
ITGB1 (Integrin beta-1): listed by Cellinker (via LIANA); most lists have ligand and receptor the other way round
MMP14 (Matrix metalloproteinase-14): listed by NicheNet v2

Receptor: ADAM9
Protein name: Disintegrin and metalloproteinase domain-containing protein 9